MED4: pathway-derived functional interactions
Reactome functional interaction network. Organism: Homo sapiens.

MED4 acts on and is inhibited (-) by [activation, inhibition] TGFB1, TNF, WNT1, WNT10B.
MED4 inhibits (-) and is acted on by [activation, inhibition, same reaction] CEBPA.
MED4 is acted on by [activation] AJUBA.
MED4 is acted on by [expression control] CTCF.
MED4 is functionally linked, without direction, to [same complex, same reaction, shared input] CREBBP, HELZ2, MED1, NCOA1, NCOA2, NCOA6, RXRA.
MED4 is functionally linked, without direction, to [same complex, shared input] ASH2L, CCNC, CDK8, DPY30, EP300, FAM120B, H3-3A, H3C1, H3C15, H4C1, KDM6A, KMT2D, MED10, MED12, MED13, MED14, MED15, MED16, MED17, MED20, MED23, MED24, MED25, MED26, MED27, MED30, MED31, MED6, MED7, MED8, NCOA3, NCOA4, PAGR1, PAXIP1, PPARG, PPARGC1A, PPARGC1B, RBBP5, THRAP3, WDR5.
MED4 is functionally linked, without direction, to [same complex] CDK19, MED11, MED13L, MED18, MED19, MED21, MED22, MED28, MED29, MED9.
MED4 is functionally linked, without direction, to [same reaction] CARM1, CCND3, CDK4, CEBPB, CHD9, EBF1, PPARA, SMARCD3, TBL1X, TBL1XR1, TGS1.
MED4 is functionally linked, without direction, to [shared input] FABP4, HDAC3, NCOR1, NCOR2.
MED4 is inhibited by (-) [inhibition] CDK5.